Occurrence, renal proximal tubular necrosis leads to Occurrence, Kidney toxicity
Key event relationship 2647, AOP-Wiki
Upstream event: Occurrence, renal proximal tubular necrosis
Downstream event: Occurrence, Kidney toxicity

Part of:
- Kidney failure induced by inhibition of mitochondrial electron transfer chain through apoptosis, inflammation and oxidative stress pathways (AOP 447)